References for The Tripartite ATP-independent Periplasmic Transporter (TRAP-T) Family (TC 2.A.56)

Allen, S., A. Zaleski, J.W. Johnston, B.W. Gibson, M.A. Apicella. (2005). Novel sialic acid transporter of Haemophilus influenzae. Infect. Immun. 73: 5291-5300.
Bruggemann, C., K. Denger, A.M. Cook, and J. Ruff. (2004 ). Enzymes and genes of taurine and isethionate dissimilation in Paracoccus denitrificans. Microbiology 150: 805-816.
Chae, J.C. and G.J. Zylstra. (2006). 4-Chlorobenzoate uptake in Comamonas sp. strain DJ-12 is mediated by a tripartite ATP-independent periplasmic transporter. J. Bacteriol. 188: 8407-8412.
Denger, K., T.H. Smits, and A.M. Cook. (2006). Genome-enabled analysis of the utilization of taurine as sole source of carbon or of nitrogen by Rhodobacter sphaeroides 2.4.1. Microbiology 152: 3197-3206.
Forward, J., M.C. Behrendt, N.R. Wyborn, R. Cross, and D.J. Kelly. (1997). TRAP Transporters: a new family of periplasmic solute transport systems encoded by the dctPQM genes of Rhodobacter capsulatus and by homologs in diverse Gram-negative bacteria. J. Bacteriol. 179: 5482-5493.
Grammann, K., A. Volke, and H.J. Kunte. (2002). New type of osmoregulated solute transporter identified in halophilic members of the Bacteria domain: TRAP transporter TeaABC mediates uptake of ectoine and hydroxyectoine in Halomonas elongata DSM 2581T. J. Bacteriol. 184: 3078-3085.
Jacobs, M.H.J., T. van der Heide, A.J.M. Driessen, and W.N. Konings. (1996). Glutamate transport in Rhodobacter sphaeroides is mediated by a novel binding-protein dependent secondary transport system. Proc. Natl. Acad. Sci. USA 93: 12786-12790.
Johnston, J.W., N.P. Coussens, S. Allen, J.C. Houtman, K.H. Turner, A. Zaleski, S. Ramaswamy, B.W. Gibson, and M.A. Apicella. (2008). Characterization of the N-acetyl-5-neuraminic acid-binding site of the extracytoplasmic solute receptor (SiaP) of nontypeable Haemophilus influenzae strain 2019. J. Biol. Chem. 283(2): 855-865.
Kelly, D.J. and G.H. Thomas. (2001). The tripartite ATP-independent periplasmic (TRAP) transporters of bacteria and archaea. FEMS Microbiol. Rev. 25: 405-424.
Mulligan, C., D.J. Kelly, and G.H. Thomas. (2007). Tripartite ATP-independent periplasmic (TRAP) transporters: application of a relational database (TRAPDb) for genome-wide analysis of transporter gene frequency and organization. J. Mol. Microbiol. Biotechnol. (in press).
Mulligan, C., E.R. Geertsma, E. Severi, D.J. Kelly, B. Poolman, and G.H. Thomas. (2009). The substrate-binding protein imposes directionality on an electrochemical sodium gradient-driven TRAP transporter. Proc. Natl. Acad. Sci. USA 106: 1778-1783.
Müller, A., E. Severi, C. Mulligan, A.G. Watts, D.J. Kelly, K.S. Wilsonz, A.J. Wilkinson, and G.H. Thomas. (2006). Conservation of structure and mechanism in primary and secondary transporters exemplified by SiaP, a sialic acid binding virulence factor from Haemophilus influenzae. J. Biol. Chem. 281: 22212-22222.
Quintero, M.J., M.L. Montesinos, A. Herrero, and E. Flores. (2001). Identification of genes encoding amino acid permeases by inactivation of selected ORFs from the Synechocystis genomic sequence. Genome Res. 11: 2034-2040.
Rabus, R., D.L. Jack, D.J. Kelly, and M.H. Saier, Jr. (1999). TRAP transporters: an ancient family of extracytoplasmic solute-receptor-dependent secondary active transporters. Microbiology 145: 3431-3445.
Rodionov, D.A., P. Hebbeln, A. Eudes, J. ter Beek, I.A. Rodionova, G.B. Erkens, D.J. Slotboom, M.S. Gelfand, A.L. Osterman, A.D. Hanson, and T. Eitinger. (2009). A novel class of modular transporters for vitamins in prokaryotes. J. Bacteriol. 191: 42-51.
Severi, E., G. Randle, P. Kivlin, K. Whitfield, R. Young, R. Moxon, D. Kelly, D. Hood, and G.H. Thomas. (2005). Sialic acid transport in Haemophilus influenzae is essential for lipopolysaccharide sialylation and serum resistance and is dependent on a novel tripartite ATP-independent periplasmic transporter. Mol. Microbiol. 58: 1173-1185.
Thomas, G.H., T. Southworth, M.R. Leon-Kempis, A. Leech, and D.J. Kelly. (2006). Novel ligands for the extracellular solute receptors of two bacterial TRAP transporters. Microbiology 152: 187-198.